FAF1 (Fas (TNFRSF6) associated factor 1)
Signalling relations curated in SPIKE. Organism: Homo sapiens.

- Member of: pid_m_201618_FASLG/FAS/FADD/FAF1/Caspase 10 (complex); pid_m_201619_FASLG/FAS/FADD/FAF1/Caspase 8 (complex)
- Interacts with: SKIL (Y2H) [PMID 15231748]; CSNK2B (IP) [PMID 10094392, 16713569]; ASCC2 (IP) [PMID 16169070]; SNIP1 (Y2H) [PMID 15231748]; RELA [PMID 10848577]; CK2 (Y2H) [PMID 12396231]